Curated chemical-gene interactions, Comparative Toxicogenomics Database (part 6 of 7)
Organism: Homo sapiens

- [the compound co-treated with Ozone] results in increased oxidation of SCAMP2 mRNA (PMID 32699268)
- [the compound co-treated with Ozone] results in increased expression of SCAMP3 mRNA (PMID 32699268)
- [the compound co-treated with Ozone] results in increased oxidation of SCARB2 mRNA (PMID 32699268)
- [the compound co-treated with Ozone] results in increased oxidation of SCRIB mRNA (PMID 32699268)
- [the compound co-treated with Ozone] results in increased oxidation of SCYL1 mRNA (PMID 32699268)
- [the compound co-treated with Ozone] results in increased oxidation of SDC1 mRNA (PMID 32699268)
- [the compound co-treated with Ozone] results in decreased expression of SDCBP mRNA (PMID 32699268)
- [the compound co-treated with Ozone] results in increased oxidation of SDCCAG8 mRNA (PMID 32699268)
- [the compound co-treated with Ozone] results in increased oxidation of SDF4 mRNA (PMID 32699268)
- [the compound co-treated with Ozone] results in decreased expression of SDHA mRNA (PMID 32699268)
- [the compound co-treated with Ozone] results in decreased expression of SDHB mRNA (PMID 32699268)
- [the compound co-treated with Ozone] results in increased oxidation of SEC14L1 mRNA (PMID 32699268)
- [the compound co-treated with Ozone] results in increased oxidation of SEC16A mRNA (PMID 32699268)
- [the compound co-treated with Ozone] results in increased oxidation of SEC24C mRNA (PMID 32699268)
- [the compound co-treated with Ozone] results in decreased expression of SEC31B mRNA (PMID 32699268)
- [the compound co-treated with Ozone] results in increased oxidation of SEH1L mRNA (PMID 32699268)
- [the compound co-treated with Ozone] results in increased oxidation of SELENBP1 mRNA (PMID 32699268)
- [the compound co-treated with Ozone] results in decreased expression of SEMA3F mRNA (PMID 32699268)
- [the compound co-treated with Ozone] results in decreased expression of SEMA4F mRNA (PMID 32699268)
- [the compound co-treated with Ozone] results in decreased expression of SENP6 mRNA (PMID 32699268)
- [the compound co-treated with Ozone] results in increased oxidation of SEPTIN2 mRNA (PMID 32699268)
- [the compound co-treated with Ozone] results in increased oxidation of SEPTIN4 mRNA (PMID 32699268)
- [the compound co-treated with Ozone] results in increased oxidation of SEPTIN8 mRNA (PMID 32699268)
- [the compound co-treated with Ozone] affects the expression of SEPTIN9 mRNA (PMID 32699268)
- [the compound co-treated with Ozone] results in decreased expression of SERAC1 mRNA (PMID 32699268)
- [the compound co-treated with Ozone] results in increased expression of SERF2 mRNA (PMID 32699268)
- [the compound co-treated with Ozone] results in decreased expression of SERHL2 mRNA (PMID 32699268)
- [the compound co-treated with Ozone] results in increased oxidation of SERINC3 mRNA (PMID 32699268)
- [the compound co-treated with Ozone] results in decreased expression of and results in increased oxidation of SETD6 mRNA (PMID 32699268)
- [the compound co-treated with Ozone] results in decreased expression of and results in increased oxidation of SF1 mRNA (PMID 32699268)
- [the compound co-treated with Ozone] results in increased expression of SF3B4 mRNA (PMID 32699268)
- [the compound co-treated with Ozone] results in decreased expression of SFPQ mRNA (PMID 32699268)
- [the compound co-treated with Ozone] results in decreased expression of SFT2D2 mRNA (PMID 32699268)
- [the compound co-treated with Ozone] affects the expression of SFXN3 mRNA (PMID 32699268)
- [the compound co-treated with Ozone] results in increased oxidation of SFXN5 mRNA (PMID 32699268)
- [the compound co-treated with Ozone] results in increased expression of SGMS1 mRNA (PMID 32699268)
- [the compound co-treated with Ozone] results in increased oxidation of SGSM3 mRNA (PMID 32699268)
- [the compound co-treated with Ozone] results in increased oxidation of SH2B1 mRNA (PMID 32699268)
- [the compound co-treated with Ozone] results in increased oxidation of SH3BGRL mRNA (PMID 32699268)
- [the compound co-treated with Ozone] results in decreased expression of SH3BP4 mRNA (PMID 32699268)
- [the compound co-treated with Ozone] results in increased oxidation of SH3GL1 mRNA (PMID 32699268)
- [the compound co-treated with Ozone] results in increased expression of SHMT1 mRNA (PMID 32699268)
- [the compound co-treated with Ozone] results in increased expression of and results in increased oxidation of SHMT2 mRNA (PMID 32699268)
- [the compound co-treated with Ozone] results in increased oxidation of SHQ1 mRNA (PMID 32699268)
- [the compound co-treated with Ozone] results in decreased expression of and results in increased oxidation of SIPA1 mRNA (PMID 32699268)
- [the compound co-treated with Ozone] results in decreased expression of SIPA1L1 mRNA (PMID 32699268)
- [the compound co-treated with Ozone] results in decreased expression of SIRT7 mRNA (PMID 32699268)
- [the compound co-treated with Ozone] results in increased oxidation of SIVA1 mRNA (PMID 32699268)
- [the compound co-treated with Ozone] results in increased expression of SKIC8 mRNA (PMID 32699268)
- [the compound co-treated with Ozone] results in decreased expression of SLC16A3 mRNA (PMID 32699268)
- [the compound co-treated with Ozone] results in increased expression of SLC16A4 mRNA (PMID 32699268)
- [the compound co-treated with Ozone] results in decreased expression of SLC16A6 mRNA (PMID 32699268)
- [the compound co-treated with Ozone] results in decreased expression of SLC16A7 mRNA (PMID 32699268)
- [the compound co-treated with Ozone] results in increased oxidation of SLC20A1 mRNA (PMID 32699268)
- [the compound co-treated with Ozone] results in increased expression of SLC20A2 mRNA (PMID 32699268)
- [the compound co-treated with Ozone] results in increased expression of SLC24A1 mRNA (PMID 32699268)
- [the compound co-treated with Ozone] results in increased oxidation of SLC25A13 mRNA (PMID 32699268)
- [the compound co-treated with Ozone] results in increased oxidation of SLC25A22 mRNA (PMID 32699268)
- [the compound co-treated with Ozone] results in decreased expression of SLC25A25 mRNA (PMID 32699268)
- [the compound co-treated with Ozone] results in increased expression of SLC25A3 mRNA (PMID 32699268)
- [the compound co-treated with Ozone] results in decreased expression of SLC25A32 mRNA (PMID 32699268)
- [the compound co-treated with Ozone] results in increased oxidation of SLC25A36 mRNA (PMID 32699268)
- [the compound co-treated with Ozone] results in decreased expression of SLC25A37 mRNA (PMID 32699268)
- [the compound co-treated with Ozone] results in decreased expression of SLC25A44 mRNA (PMID 32699268)
- [the compound co-treated with Ozone] results in increased oxidation of SLC25A5 mRNA (PMID 32699268)
- [the compound co-treated with Ozone] results in increased expression of SLC26A11 mRNA (PMID 32699268)
- [the compound co-treated with Ozone] results in increased oxidation of SLC26A6 mRNA (PMID 32699268)
- [the compound co-treated with Ozone] results in decreased expression of SLC29A1 mRNA (PMID 32699268)
- [the compound co-treated with Ozone] results in increased expression of SLC29A2 mRNA (PMID 32699268)
- [the compound co-treated with Ozone] results in increased oxidation of SLC30A6 mRNA (PMID 32699268)
- [the compound co-treated with Ozone] results in increased oxidation of SLC35A1 mRNA (PMID 32699268)
- [the compound co-treated with Ozone] results in increased oxidation of SLC35B2 mRNA (PMID 32699268)
- [the compound co-treated with Ozone] results in increased oxidation of SLC35E1 mRNA (PMID 32699268)
- [the compound co-treated with Ozone] results in increased oxidation of SLC35F5 mRNA (PMID 32699268)
- [the compound co-treated with Ozone] results in decreased expression of and results in increased oxidation of SLC37A3 mRNA (PMID 32699268)
- [the compound co-treated with Ozone] affects the expression of SLC37A4 mRNA (PMID 32699268)
- [the compound co-treated with Ozone] results in decreased expression of SLC38A12 mRNA (PMID 32699268)
- [the compound co-treated with Ozone] affects the expression of SLC38A2 mRNA (PMID 32699268)
- [the compound co-treated with Ozone] results in increased oxidation of SLC38A5 mRNA (PMID 32699268)
- [the compound co-treated with Ozone] results in increased oxidation of SLC39A10 mRNA (PMID 32699268)
- [the compound co-treated with Ozone] results in increased expression of SLC39A9 mRNA (PMID 32699268)
- [the compound co-treated with Ozone] results in decreased expression of SLC3A2 mRNA (PMID 32699268)
- [the compound co-treated with Ozone] results in increased oxidation of SLC43A3 mRNA (PMID 32699268)
- [the compound co-treated with Ozone] results in increased oxidation of SLC44A1 mRNA (PMID 32699268)
- [the compound co-treated with Ozone] results in decreased expression of SLC4A7 mRNA (PMID 32699268)
- [the compound co-treated with Ozone] affects the expression of SLC52A2 mRNA (PMID 32699268)
- [the compound co-treated with Ozone] results in increased expression of SLC67A2 mRNA (PMID 32699268)
- [the compound co-treated with Ozone] results in increased oxidation of SLC6A6 mRNA (PMID 32699268)
- [the compound co-treated with Ozone] results in decreased expression of SLC7A11 mRNA (PMID 32699268)
- [the compound co-treated with Ozone] results in decreased expression of and results in increased oxidation of SLC7A2 mRNA (PMID 32699268)
- [the compound co-treated with Ozone] results in increased expression of SLC9A6 mRNA (PMID 32699268)
- [the compound co-treated with Ozone] results in increased oxidation of SLTM mRNA (PMID 32699268)
- [the compound co-treated with Ozone] results in increased expression of SLX1A-SULT1A3 mRNA (PMID 32699268)
- [the compound co-treated with Ozone] results in increased expression of and results in increased oxidation of SMARCA2 mRNA (PMID 32699268)
- [the compound co-treated with Ozone] results in increased oxidation of SMARCA4 mRNA (PMID 32699268)
- [the compound co-treated with Ozone] results in increased oxidation of SMARCD3 mRNA (PMID 32699268)
- [the compound co-treated with Ozone] results in increased expression of SMARCE1 mRNA (PMID 32699268)
- [the compound co-treated with Ozone] results in increased oxidation of SMCHD1 mRNA (PMID 32699268)
- [the compound co-treated with Ozone] results in increased expression of and results in increased oxidation of SMIM7 mRNA (PMID 32699268)
- [the compound co-treated with Ozone] results in increased oxidation of SMTN mRNA (PMID 32699268)
- [the compound co-treated with Ozone] results in increased oxidation of SMUG1 mRNA (PMID 32699268)
- [the compound co-treated with Ozone] results in increased expression of SMYD4 mRNA (PMID 32699268)
- [the compound co-treated with Ozone] results in decreased expression of SNAI1 mRNA (PMID 32699268)
- [the compound co-treated with Ozone] affects the expression of SNAP47 mRNA (PMID 32699268)
- [the compound co-treated with Ozone] results in increased expression of SNHG1 mRNA (PMID 32699268)
- [the compound co-treated with Ozone] results in increased expression of SNHG12 mRNA (PMID 32699268)
- [the compound co-treated with Ozone] results in decreased expression of SNHG16 mRNA (PMID 32699268)
- [the compound co-treated with Ozone] results in increased oxidation of SNHG29 mRNA (PMID 32699268)
- [the compound co-treated with Ozone] results in increased expression of SNHG3 mRNA (PMID 32699268)
- [the compound co-treated with Ozone] results in increased expression of SNHG8 mRNA (PMID 32699268)
- [the compound co-treated with Ozone] results in increased expression of SNORA73A mRNA (PMID 32699268)
- [the compound co-treated with Ozone] results in increased expression of SNORA73B mRNA (PMID 32699268)
- [the compound co-treated with Ozone] results in increased oxidation of SNRPC mRNA (PMID 32699268)
- [the compound co-treated with Ozone] results in increased expression of SNRPD2 mRNA (PMID 32699268)
- [the compound co-treated with Ozone] results in increased expression of SNU13 mRNA (PMID 32699268)
- [the compound co-treated with Ozone] results in increased expression of SNX18 mRNA (PMID 32699268)
- [the compound co-treated with Ozone] results in decreased expression of SNX3 mRNA (PMID 32699268)
- [the compound co-treated with Ozone] results in increased oxidation of SNX4 mRNA (PMID 32699268)
- [the compound co-treated with Ozone] results in increased expression of SNX5 mRNA (PMID 32699268)
- [the compound co-treated with Ozone] results in increased expression of SNX8 mRNA (PMID 32699268)
- [the compound co-treated with Ozone] results in increased oxidation of SOAT1 mRNA (PMID 32699268)
- [the compound co-treated with Ozone] results in increased oxidation of SOCS4 mRNA (PMID 32699268)
- [the compound co-treated with Ozone] results in increased oxidation of SOCS6 mRNA (PMID 32699268)
- [the compound co-treated with Ozone] results in decreased expression of SOD2 mRNA (PMID 32699268)
- [the compound co-treated with Ozone] results in increased expression of SORBS2 mRNA (PMID 32699268)
- [the compound co-treated with Ozone] results in decreased expression of SOWAHC mRNA (PMID 32699268)
- [the compound co-treated with Ozone] results in increased oxidation of SPAG9 mRNA (PMID 32699268)
- [the compound co-treated with Ozone] results in increased oxidation of SPATA20 mRNA (PMID 32699268)
- [the compound co-treated with Ozone] results in increased expression of SPDYE2 mRNA (PMID 32699268)
- [the compound co-treated with Ozone] results in decreased expression of SPG11 mRNA (PMID 32699268)
- [the compound co-treated with Ozone] affects the expression of and affects the oxidation of SPG7 mRNA (PMID 32699268)
- [the compound co-treated with Ozone] results in increased oxidation of SPIDR mRNA (PMID 32699268)
- [the compound co-treated with Ozone] results in increased oxidation of SPIN1 mRNA (PMID 32699268)
- [the compound co-treated with Ozone] results in increased oxidation of SPOP mRNA (PMID 32699268)
- [the compound co-treated with Ozone] results in decreased expression of SPRY4 mRNA (PMID 32699268)
- [the compound co-treated with Ozone] results in increased oxidation of SPRYD3 mRNA (PMID 32699268)
- [the compound co-treated with Ozone] results in increased oxidation of SPSB3 mRNA (PMID 32699268)
- [the compound co-treated with Ozone] results in increased oxidation of SPTAN1 mRNA (PMID 32699268)
- [the compound co-treated with Ozone] results in decreased expression of SPTBN1 mRNA (PMID 32699268)
- [the compound co-treated with Ozone] results in increased expression of SPX mRNA (PMID 32699268)
- [the compound co-treated with Ozone] results in increased expression of SQSTM1 mRNA (PMID 32699268)
- [the compound co-treated with Ozone] results in increased oxidation of SRA1 mRNA (PMID 32699268)
- [the compound co-treated with Ozone] results in increased oxidation of SRC mRNA (PMID 32699268)
- [the compound co-treated with Ozone] results in decreased expression of SRCAP mRNA (PMID 32699268)
- [the compound co-treated with Ozone] results in increased expression of SREBF1 mRNA (PMID 32699268)
- [the compound co-treated with Ozone] results in increased expression of SREBF2 mRNA (PMID 32699268)
- [the compound co-treated with Ozone] results in decreased expression of and results in increased oxidation of SREK1 mRNA (PMID 32699268)
- [the compound co-treated with Ozone] results in decreased expression of SRGAP2 mRNA (PMID 32699268)
- [the compound co-treated with Ozone] results in decreased expression of SRGAP2C mRNA (PMID 32699268)
- [the compound co-treated with Ozone] results in increased oxidation of SRP72 mRNA (PMID 32699268)
- [the compound co-treated with Ozone] results in decreased expression of and results in increased oxidation of SRPK1 mRNA (PMID 32699268)
- [the compound co-treated with Ozone] results in decreased expression of and results in increased oxidation of SRRM1 mRNA (PMID 32699268)
- [the compound co-treated with Ozone] results in increased oxidation of SRSF1 mRNA (PMID 32699268)
- [the compound co-treated with Ozone] results in increased expression of SRSF10 mRNA (PMID 32699268)
- [the compound co-treated with Ozone] results in increased expression of SRSF2 mRNA (PMID 32699268)
- [the compound co-treated with Ozone] affects the expression of SRSF5 mRNA (PMID 32699268)
- [the compound co-treated with Ozone] results in decreased expression of SSR1 mRNA (PMID 32699268)
- [the compound co-treated with Ozone] results in increased oxidation of SSR2 mRNA (PMID 32699268)
- [the compound co-treated with Ozone] results in increased oxidation of ST13 mRNA (PMID 32699268)
- [the compound co-treated with Ozone] results in increased expression of ST3GAL3 mRNA (PMID 32699268)
- [the compound co-treated with Ozone] results in decreased expression of ST3GAL5 mRNA (PMID 32699268)
- [the compound co-treated with Ozone] results in increased expression of ST6GALNAC1 mRNA (PMID 32699268)
- [the compound co-treated with Ozone] results in increased expression of ST7 mRNA (PMID 32699268)
- [the compound co-treated with Ozone] results in increased expression of ST7L mRNA (PMID 32699268)
- [the compound co-treated with Ozone] results in decreased expression of and results in increased oxidation of STAG2 mRNA (PMID 32699268)
- [the compound co-treated with Ozone] results in decreased expression of STAT1 mRNA (PMID 32699268)
- [the compound co-treated with Ozone] results in increased oxidation of STAT6 mRNA (PMID 32699268)
- [the compound co-treated with Ozone] results in decreased expression of STAU2 mRNA (PMID 32699268)
- [the compound co-treated with Ozone] results in increased oxidation of STIM1 mRNA (PMID 32699268)
- [the compound co-treated with Ozone] results in increased oxidation of STK11IP mRNA (PMID 32699268)
- [the compound co-treated with Ozone] results in increased oxidation of STK16 mRNA (PMID 32699268)
- [the compound co-treated with Ozone] results in increased expression of STK33 mRNA (PMID 32699268)
- [the compound co-treated with Ozone] results in increased expression of and results in increased oxidation of STRADA mRNA (PMID 32699268)
- [the compound co-treated with Ozone] results in increased expression of STX16 mRNA (PMID 32699268)
- [the compound co-treated with Ozone] results in increased expression of STX1A mRNA (PMID 32699268)
- [the compound co-treated with Ozone] results in increased oxidation of STXBP2 mRNA (PMID 32699268)
- [the compound co-treated with Ozone] results in increased oxidation of SUCLA2 mRNA (PMID 32699268)
- [the compound co-treated with Ozone] results in increased oxidation of SUCLG2 mRNA (PMID 32699268)
- [the compound co-treated with Ozone] results in increased expression of SUGP2 mRNA (PMID 32699268)
- [the compound co-treated with Ozone] results in increased oxidation of SUMO1 mRNA (PMID 32699268)
- [the compound co-treated with Ozone] results in decreased expression of SUN1 mRNA (PMID 32699268)
- [the compound co-treated with Ozone] results in increased expression of SUPT20H mRNA (PMID 32699268)
- [the compound co-treated with Ozone] results in decreased expression of SVEP1 mRNA (PMID 32699268)
- [the compound co-treated with Ozone] results in increased oxidation of SVIL mRNA (PMID 32699268)
- [the compound co-treated with Ozone] results in increased oxidation of SWAP70 mRNA (PMID 32699268)
- [the compound co-treated with Ozone] results in increased expression of SWT1 mRNA (PMID 32699268)
- [the compound co-treated with Ozone] results in decreased expression of SYNE2 mRNA (PMID 32699268)
- [the compound co-treated with Ozone] results in increased oxidation of SYNM mRNA (PMID 32699268)
- [the compound co-treated with Ozone] results in increased oxidation of SYS1 mRNA (PMID 32699268)
- [the compound co-treated with Ozone] results in increased oxidation of SYT12 mRNA (PMID 32699268)
- [the compound co-treated with Ozone] results in decreased expression of SYTL4 mRNA (PMID 32699268)
- [the compound co-treated with Ozone] results in increased expression of TACC2 mRNA (PMID 32699268)
- [the compound co-treated with Ozone] results in increased oxidation of TACC3 mRNA (PMID 32699268)
- [the compound co-treated with Ozone] results in increased oxidation of TADA2A mRNA (PMID 32699268)
- [the compound co-treated with Ozone] results in decreased expression of and results in increased oxidation of TADA3 mRNA (PMID 32699268)
- [the compound co-treated with Ozone] results in decreased expression of TAF1 mRNA (PMID 32699268)
- [the compound co-treated with Ozone] results in increased expression of TAF6 mRNA (PMID 32699268)
- [the compound co-treated with Ozone] results in increased oxidation of TAGLN mRNA (PMID 32699268)
- [the compound co-treated with Ozone] results in decreased expression of TAOK2 mRNA (PMID 32699268)
- [the compound co-treated with Ozone] results in increased oxidation of TAP1 mRNA (PMID 32699268)
- [the compound co-treated with Ozone] results in increased expression of TARDBP mRNA (PMID 32699268)
- [the compound co-treated with Ozone] results in increased oxidation of TARS1 mRNA (PMID 32699268)
- [the compound co-treated with Ozone] results in increased oxidation of TASOR mRNA (PMID 32699268)
- [the compound co-treated with Ozone] results in increased oxidation of TATDN1 mRNA (PMID 32699268)
- [the compound co-treated with Ozone] results in increased oxidation of TATDN3 mRNA (PMID 32699268)
- [the compound co-treated with Ozone] results in increased oxidation of TBC1D1 mRNA (PMID 32699268)
- [the compound co-treated with Ozone] results in decreased expression of and results in increased oxidation of TBC1D14 mRNA (PMID 32699268)
- [the compound co-treated with Ozone] results in increased oxidation of TBC1D15 mRNA (PMID 32699268)
- [the compound co-treated with Ozone] results in increased oxidation of TBC1D16 mRNA (PMID 32699268)
- [the compound co-treated with Ozone] results in increased oxidation of TBC1D23 mRNA (PMID 32699268)
- [the compound co-treated with Ozone] results in increased oxidation of TBC1D5 mRNA (PMID 32699268)
- [the compound co-treated with Ozone] results in increased oxidation of TBC1D9B mRNA (PMID 32699268)
- [the compound co-treated with Ozone] results in increased expression of TBCD mRNA (PMID 32699268)
- [the compound co-treated with Ozone] results in increased oxidation of TBK1 mRNA (PMID 32699268)
- [the compound co-treated with Ozone] results in increased oxidation of TBL3 mRNA (PMID 32699268)
- [the compound co-treated with Ozone] results in decreased expression of TCEAL1 mRNA (PMID 32699268)
- [the compound co-treated with Ozone] results in increased oxidation of TCERG1 mRNA (PMID 32699268)
- [the compound co-treated with Ozone] results in increased expression of and results in increased oxidation of TCF12 mRNA (PMID 32699268)
- [the compound co-treated with Ozone] results in increased oxidation of TCF19 mRNA (PMID 32699268)
- [the compound co-treated with Ozone] results in increased oxidation of TCF25 mRNA (PMID 32699268)
- [the compound co-treated with Ozone] affects the expression of TCF4 mRNA (PMID 32699268)
- [the compound co-treated with Ozone] results in increased expression of TCF7L2 mRNA (PMID 32699268)
- [the compound co-treated with Ozone] results in increased oxidation of TCHP mRNA (PMID 32699268)
- [the compound co-treated with Ozone] results in increased oxidation of TCOF1 mRNA (PMID 32699268)
- [the compound co-treated with Ozone] results in increased oxidation of TCP1 mRNA (PMID 32699268)
- [the compound co-treated with Ozone] results in increased expression of TCTN1 mRNA (PMID 32699268)
- [the compound co-treated with Ozone] results in increased oxidation of TCTN3 mRNA (PMID 32699268)
- [the compound co-treated with Ozone] results in increased oxidation of TDG mRNA (PMID 32699268)
- [the compound co-treated with Ozone] results in increased oxidation of TDP1 mRNA (PMID 32699268)
- [the compound co-treated with Ozone] results in increased oxidation of TEAD4 mRNA (PMID 32699268)
- [the compound co-treated with Ozone] results in increased oxidation of TEDC1 mRNA (PMID 32699268)
- [the compound co-treated with Ozone] results in increased oxidation of TEDC2 mRNA (PMID 32699268)
- [the compound co-treated with Ozone] results in decreased expression of TENT5A mRNA (PMID 32699268)
- [the compound co-treated with Ozone] results in increased expression of TEP1 mRNA (PMID 32699268)
- [the compound co-treated with Ozone] results in increased oxidation of TERT mRNA (PMID 32699268)
- [the compound co-treated with Ozone] results in increased oxidation of TES mRNA (PMID 32699268)
- [the compound co-treated with Ozone] results in increased oxidation of TEX264 mRNA (PMID 32699268)
- [the compound co-treated with Ozone] results in increased oxidation of TFIP11 mRNA (PMID 32699268)
- [the compound co-treated with Ozone] results in decreased expression of and results in increased oxidation of TFPI mRNA (PMID 32699268)
- [the compound co-treated with Ozone] results in increased oxidation of TFRC mRNA (PMID 32699268)
- [the compound co-treated with Ozone] results in increased oxidation of TGFB1I1 mRNA (PMID 32699268)
- [the compound co-treated with Ozone] results in increased oxidation of TGFBR1 mRNA (PMID 32699268)
- [the compound co-treated with Ozone] results in decreased expression of TGIF1 mRNA (PMID 32699268)
- [the compound co-treated with Ozone] affects the expression of TGOLN2 mRNA (PMID 32699268)
- [the compound co-treated with Ozone] results in increased expression of THEMIS2 mRNA (PMID 32699268)
- [the compound co-treated with Ozone] results in increased expression of and results in increased oxidation of THOC1 mRNA (PMID 32699268)
- [the compound co-treated with Ozone] results in increased oxidation of THOC2 mRNA (PMID 32699268)
- [the compound co-treated with Ozone] results in decreased expression of and results in increased oxidation of THRB mRNA (PMID 32699268)
- [the compound co-treated with Ozone] results in decreased expression of THSD4 mRNA (PMID 32699268)
- [the compound co-treated with Ozone] results in increased oxidation of TIA1 mRNA (PMID 32699268)
- [the compound co-treated with Ozone] results in increased oxidation of TIAM1 mRNA (PMID 32699268)
- [the compound co-treated with Ozone] results in increased oxidation of TICRR mRNA (PMID 32699268)
- [the compound co-treated with Ozone] results in increased oxidation of TIMM17A mRNA (PMID 32699268)
- [the compound co-treated with Ozone] results in decreased expression of and results in increased oxidation of TIMM44 mRNA (PMID 32699268)
- [the compound co-treated with Ozone] results in decreased expression of TIMM50 mRNA (PMID 32699268)
- [the compound co-treated with Ozone] results in increased expression of TINF2 mRNA (PMID 32699268)
- [the compound co-treated with Ozone] results in decreased expression of and results in increased oxidation of TJP2 mRNA (PMID 32699268)
- [the compound co-treated with Ozone] results in increased expression of TLE3 mRNA (PMID 32699268)
- [the compound co-treated with Ozone] results in decreased expression of and results in increased oxidation of TLN2 mRNA (PMID 32699268)
- [the compound co-treated with Ozone] results in decreased expression of TLR4 mRNA (PMID 32699268)
- [the compound co-treated with Ozone] results in increased oxidation of TM7SF2 mRNA (PMID 32699268)
- [the compound co-treated with Ozone] results in increased expression of and results in increased oxidation of TMBIM6 mRNA (PMID 32699268)
- [the compound co-treated with Ozone] results in increased expression of TMC6 mRNA (PMID 32699268)
- [the compound co-treated with Ozone] results in increased oxidation of TMED2 mRNA (PMID 32699268)
- [the compound co-treated with Ozone] results in increased expression of TMEM106C mRNA (PMID 32699268)
- [the compound co-treated with Ozone] results in increased oxidation of TMEM14B mRNA (PMID 32699268)
- [the compound co-treated with Ozone] results in increased oxidation of TMEM161A mRNA (PMID 32699268)
- [the compound co-treated with Ozone] results in increased expression of TMEM161B mRNA (PMID 32699268)
- [the compound co-treated with Ozone] results in increased oxidation of TMEM167A mRNA (PMID 32699268)
- [the compound co-treated with Ozone] results in decreased expression of TMEM209 mRNA (PMID 32699268)
- [the compound co-treated with Ozone] results in increased oxidation of TMEM214 mRNA (PMID 32699268)
- [the compound co-treated with Ozone] results in decreased expression of TMEM230 mRNA (PMID 32699268)
- [the compound co-treated with Ozone] results in increased oxidation of TMEM259 mRNA (PMID 32699268)
- [the compound co-treated with Ozone] results in increased oxidation of TMEM50B mRNA (PMID 32699268)
- [the compound co-treated with Ozone] results in increased oxidation of TMEM59 mRNA (PMID 32699268)

Compound: Volatile Organic Compounds (MeSH D055549)
